Dimethylallyl diphosphate biosynthesis in Plasmodium falciparum (isolate 3D7)

Class: Isoprenoid biosynthesis

Sub-pathway: dimethylallyl diphosphate from (2E)-4-hydroxy-3-methylbutenyl diphosphate
Step 1 of 1: 4-hydroxy-3-methylbut-2-enyl diphosphate reductase, apicoplast, gene LytB, UniProt Q8I295, EC 1.17.7.4
  dimethylallyl diphosphate + 2 oxidized [2Fe-2S]-[ferredoxin] + H2O = (2E)-4-hydroxy-3-methylbut-2-enyl diphosphate + 2 reduced [2Fe-2S]-[ferredoxin] + 2 H(+) [RHEA:24825] PMID:16289098
  isopentenyl diphosphate + 2 oxidized [2Fe-2S]-[ferredoxin] + H2O = (2E)-4-hydroxy-3-methylbut-2-enyl diphosphate + 2 reduced [2Fe-2S]-[ferredoxin] + 2 H(+) [RHEA:24488] PMID:16289098
  Cofactors: [4Fe-4S] cluster
  Location: Plastid, apicoplast
  Function: Catalyzes the conversion of 1-hydroxy-2-methyl-2-(E)-butenyl 4-diphosphate (HMBPP) into a mixture of isopentenyl diphosphate (IPP) and dimethylallyl diphosphate (DMAPP). Acts in the terminal step of the DOXP/MEP pathway for isoprenoid precursor biosynthesis.
  Evidence for the pathway: experimental (PMID:16289098)
